Organism: Dichelobacter nodosus (strain VCS1703A)

Sub-pathway: (S)-tetrahydrodipicolinate from L-aspartate
Step 3 of 4: 4-hydroxy-tetrahydrodipicolinate synthase, gene dapA (DNO_1114), UniProt A5EXM4, EC 4.3.3.7
  L-aspartate 4-semialdehyde + pyruvate = (2S,4S)-4-hydroxy-2,3,4,5-tetrahydrodipicolinate + H2O + H(+) [RHEA:34171]
  Location: Cytoplasm
  Evidence for the pathway: by sequence model

Pathway: L-lysine biosynthesis via DAP pathway (amino-acid biosynthesis) in Dichelobacter nodosus (strain VCS1703A).
